MNXR129619: coccolysin

Reaction: Unknown = substance P + H2O
Not balanced or not checked.
EC numbers: 3.4.24.30 (coccolysin)

The same reaction in each source database:
- SABIO-RK 10328: H2O + Substance P = Unknown
